N(4)-(alpha-D-Man-(1->2)-alpha-D-Man-(1->2)-alpha-D-Man-(1->3)-[alpha-D-Man-(1->2)-alpha-D-Man-(1->3)-[alpha-D-Man-(1->2)-alpha-D-Man-(1->6)]-alpha-D-Man-(1->6)]-beta-D-Man-(1->4)-beta-D-GlcNAc-(1->4)-beta-D-GlcNAc)-L-asparaginyl-[protein] (N-glucan mannose isomer 9A1,2,3B1,2,3) + UDP-alpha-D-glucose = N(4)-(alpha-D-Glc-(1->3)-alpha-D-Man-(1->2)-alpha-D-Man-(1->2)-alpha-D-Man-(1->3)-[alpha-D-Man-(1->2)-alpha-D-Man-(1->3)-[alpha-D-Man-(1->2)-alpha-D-Man-(1->6)]-alpha-D-Man-(1->6)]-beta-D-Man-(1->4)-beta-D-GlcNAc-(1->4)-beta-D-GlcNAc)-L-asparaginyl-[protein] + UDP + H(+)
Rhea reaction RHEA:61304

Left side:
- N(4)-(alpha-D-Man-(1->2)-alpha-D-Man-(1->2)-alpha-D-Man-(1->3)-[alpha-D-Man-(1->2)-alpha-D-Man-(1->3)-[alpha-D-Man-(1->2)-alpha-D-Man-(1->6)]-alpha-D-Man-(1->6)]-beta-D-Man-(1->4)-beta-D-GlcNAc-(1->4)-beta-D-GlcNAc)-L-asparaginyl-[protein] (N-glucan mannose isomer 9A1,2,3B1,2,3): GENERIC:14356; reactive part an N(4)-[alpha-D-Man-(1->2)-alpha-D-Man-(1->2)-alpha-D-Man-(1->3)-[alpha-D-Man-(1->2)-alpha-D-Man-(1->3)-[alpha-D-Man-(1->2)-alpha-D-Man-(1->6)]-alpha-D-Man-(1->6)]-beta-D-Man-(1->4)-beta-D-GlcNAc-(1->4)-beta-D-GlcNAc]-L-Asn residue (CHEBI:139493)
- UDP-alpha-D-glucose [UDP-α-D-glucose(2−)]: CHEBI:58885; formula C15H22N2O17P2, charge -2; SMILES O=c1ccn([C@@H]2O[C@H](COP(=O)([O-])OP(=O)([O-])O[C@H]3O[C@H](CO)[C@@H](O)[C@H](O)[C@H]3O)[C@@H](O)[C@H]2O)c(=O)[nH]1
Right side:
- N(4)-(alpha-D-Glc-(1->3)-alpha-D-Man-(1->2)-alpha-D-Man-(1->2)-alpha-D-Man-(1->3)-[alpha-D-Man-(1->2)-alpha-D-Man-(1->3)-[alpha-D-Man-(1->2)-alpha-D-Man-(1->6)]-alpha-D-Man-(1->6)]-beta-D-Man-(1->4)-beta-D-GlcNAc-(1->4)-beta-D-GlcNAc)-L-asparaginyl-[protein]: GENERIC:14357; reactive part N(4)-(alpha-D-Glc-(1->3)-alpha-D-Man-(1->2)-alpha-D-Man-(1->2)-alpha-D-Man-(1->3)-[alpha-D-Man-(1->2)-alpha-D-Man-(1->3)-[alpha-D-Man-(1->2)-alpha-D-Man-(1->6)]-alpha-D-Man-(1->6)]-beta-D-Man-(1->4)-beta-D-GlcNAc-(1->4)-beta-D-GlcNAc)-L-Asn residue (CHEBI:59080)
- UDP [UDP(3−)]: CHEBI:58223; formula C9H11N2O12P2, charge -3; SMILES O=c1ccn([C@@H]2O[C@H](COP(=O)([O-])OP(=O)([O-])[O-])[C@@H](O)[C@H]2O)c(=O)[nH]1
- H(+) [hydron]: CHEBI:15378; formula H, charge 1; SMILES [H+]
Reaction SMILES (left to right): *N[C@@H](CC(=O)N[C@@H]1O[C@H](CO)[C@@H](O[C@@H]2O[C@H](CO)[C@@H](O[C@@H]3O[C@H](CO[C@H]4O[C@H](CO[C@H]5O[C@H](CO)[C@@H](O)[C@H](O)[C@@H]5O[C@H]5O[C@H](CO)[C@@H](O)[C@H](O)[C@@H]5O)[C@@H](O)[C@H](O[C@H]5O[C@H](CO)[C@@H](O)[C@H](O)[C@@H]5O[C@H]5O[C@H](CO)[C@@H](O)[C@H](O)[C@@H]5O)[C@@H]4O)[C@@H](O)[C@H](O[C@H]4O[C@H](CO)[C@@H](O)[C@H](O)[C@@H]4O[C@H]4O[C@H](CO)[C@@H](O)[C@H](O)[C@@H]4O[C@H]4O[C@H](CO)[C@@H](O)[C@H](O)[C@@H]4O)[C@@H]3O)[C@H](O)[C@H]2NC(C)=O)[C@H](O)[C@H]1NC(C)=O)C(*)=O.O=C1C=CN([C@@H]2O[C@H](COP(=O)([O-])OP(=O)([O-])O[C@H]3O[C@H](CO)[C@@H](O)[C@H](O)[C@H]3O)[C@@H](O)[C@H]2O)C(=O)N1>>*N[C@@H](CC(=O)N[C@@H]1O[C@H](CO)[C@@H](O[C@@H]2O[C@H](CO)[C@@H](O[C@@H]3O[C@H](CO[C@H]4O[C@H](CO[C@H]5O[C@H](CO)[C@@H](O)[C@H](O)[C@@H]5O[C@H]5O[C@H](CO)[C@@H](O)[C@H](O)[C@@H]5O)[C@@H](O)[C@H](O[C@H]5O[C@H](CO)[C@@H](O)[C@H](O)[C@@H]5O[C@H]5O[C@H](CO)[C@@H](O)[C@H](O)[C@@H]5O)[C@@H]4O)[C@@H](O)[C@H](O[C@H]4O[C@H](CO)[C@@H](O)[C@H](O)[C@@H]4O[C@H]4O[C@H](CO)[C@@H](O)[C@H](O)[C@@H]4O[C@H]4O[C@H](CO)[C@@H](O)[C@H](O[C@H]5O[C@H](CO)[C@@H](O)[C@H](O)[C@H]5O)[C@@H]4O)[C@@H]3O)[C@H](O)[C@H]2NC(C)=O)[C@H](O)[C@H]1NC(C)=O)C(*)=O.O=C1C=CN([C@@H]2O[C@H](COP(=O)([O-])OP(=O)([O-])[O-])[C@@H](O)[C@H]2O)C(=O)N1.[H+]
Status: approved, chemically balanced.
Gene Ontology function: GO:0003980 UDP-glucose:glycoprotein glucosyltransferase activity
Comment: The enzyme UDP-glucose:glycoprotein glucosyltransferase is active on proteins that have a near-native folding form. It is not active on native proteins (see pmid:24609034).

Enzymes curated in Swiss-Prot (5 proteins, 4 organisms):
- Drosophila melanogaster (Fruit fly): Uggt, UDP-glucose:glycoprotein glucosyltransferase (Q09332; experimental; PMID:22960071, PMID:7729408)
- Homo sapiens (Human): UGGT2, UDP-glucose:glycoprotein glucosyltransferase 2 (Q9NYU1; experimental; PMID:24415556); UGGT1, UDP-glucose:glycoprotein glucosyltransferase 1 (Q9NYU2; experimental; PMID:10694380, PMID:40267907)
- Rattus norvegicus (Rat): Uggt1, UDP-glucose:glycoprotein glucosyltransferase 1 (Q9JLA3; experimental; PMID:1533626)
- Mus musculus (Mouse): Uggt1, UDP-glucose:glycoprotein glucosyltransferase 1 (Q6P5E4; by similarity)

Literature: PMID:7556060, PMID:22960071, PMID:19222173, PMID:1531024, PMID:24609034
